DNAH1: innate immunity interactions
Curated in InnateDB. Organism: Homo sapiens.

APP interacts with DNAH1 (physical association). coimmunoprecipitation, brain, PMID 16049941